# RAB11A-RAB11FIP2-SLAMF1 complex

Organism: Homo sapiens
Source: CORUM
Cell line: HEK293 cells
Purification: anti tag coimmunoprecipitation
Reference: PMID 29440514

SLAMF1 functions as regulator of TLR4-mediated signaling from phagosomes. By interacting with the TRAM adapter RAB11a and class I FIPs (FIP1, FIP2, FIP5) TRAM is recruited to the TLR4-TRAM-TRIF complex (CORUM-ID:1714)

Subunits (3):
- RAB11A (RAB11A, member RAS oncogene family): Ras-related protein Rab-11A
- RAB11FIP2 (RAB11 family interacting protein 2): Rab11 family-interacting protein 2
- SLAMF1 (signaling lymphocytic activation molecule family member 1): Signaling lymphocytic activation molecule

Synonyms: SLAMF1-RAB11A-RAB11FIP2 complex; SLAMF1-RAB11a-FIP2 complex
Functions: pattern recognition receptor signaling pathway; vesicle-mediated transport; positive regulation of type I interferon production; positive regulation of interferon-beta production; regulation of MyD88-independent toll-like receptor signaling pathway; regulation of toll-like receptor 4 signaling pathway; defense response to bacterium; innate immune response; regulation of vesicle-mediated transport; regulation of endocytic recycling
